RAB5B (Homo sapiens): relations recorded in PhosphoSitePlus

RAB5B has its phosphorylation controlled by CDK1 [PMID 10403367, 23749302, 25159151, 25814448, 27251275]; LRRK2 [PMID 25605758].